# D-xylulose 5-phosphate:acyl-carrier protein glycolyltransferase system subunit alpha
KEGG ortholog K28322
Symbol: napB, qncN, sclQ2
EC: 2.3.1.330

## Functional classification
* KEGG Orthology (KO) > Not Included in Pathway or Brite > Unclassified: metabolism > Enzymes with EC numbers
* Enzymes > 2. Transferases > 2.3  Acyltransferases > 2.3.1  Transferring groups other than aminoacyl groups > 2.3.1.330  D-xylulose 5-phosphate:acyl-carrier protein glycolyltransferase system

## Cross-references
* COG: COG1071

## References
* Peng C et al. Hijacking a hydroxyethyl unit from a central metabolic ketose into a nonribosomal peptide assembly line. Proc Natl Acad Sci U S A 109:8540-5 (2012) doi:10.1073/pnas.1204232109
* Alberti F et al. Triggering the expression of a silent gene cluster from genetically intractable bacteria results in scleric acid discovery. Chem Sci 10:453-463 (2019) doi:10.1039/c8sc03814g
